Organism: Homo sapiens
Assembly: Heterodimer

Components:
- ATF7 (Cyclic AMP-dependent transcription factor ATF-7, UniProt P17544), 1 copy
- DDIT3 (DNA damage-inducible transcript 3 protein, UniProt P35638), 1 copy

Evidence: physical interaction evidence used in manual assertion (ECO:0000353); intact:EBI-10891798
References: PMID 20102225, PMID 28186491, PMID 23661758

Complex: bZIP transcription factor complex, ATF7-DDIT3
Complex Portal accession: CPX-6784

Transcription factor complex which binds to a specific DNA consensus sequence to regulate transcription. The DNA recognition sequence depends on the composition of the bZIP dimer with the complex either binding to the preferred region of one of the partners or to a novel bZIP cognate site.

Properties: Dimerization is mediated by the basic leucine-zipper (bZIP) 60-80 amino acid domain, consisting of a highly conserved DNA binding basic region and a more diversified leucine zipper dimerization region. The latter domain adopts an alpha helical structure where leucine, or leucine-like, side chains line up on the same side of the helix and interact with the alpha helix of the leucine zipper of the other family member to enable dimer formation. DNA binding specificity appears to be linked to low-affinity binding sites which guide transcription factors to their cognate target sites.

Gene Ontology: DNA-binding transcription factor activity, RNA polymerase II-specific (GO:0000981); regulation of transcription by RNA polymerase II (GO:0006357); RNA polymerase II transcription regulatory region sequence-specific DNA binding (GO:0000977); RNA polymerase II transcription regulator complex (GO:0090575); nucleus (GO:0005634)